Reaction: UTP + H(+) + L-fuculose 1-phosphate = diphosphate + UDP-alpha-D-fucopyranose
Mass and charge balanced.

The same reaction in each source database:
- ModelSEED: UTP + L-Fuculose1-phosphate = PPi + UDP-fucose

Names: UTP-monosaccharide-1-phosphate uridylyltransferase; 2.7.7.64-RXN.c.metaexp.CPD-10542_FUCULOSE-1P; PsUSP; UDP-sugar pyrophosphorylase
EC numbers: 2.7.7.64 (UTP-monosaccharide-1-phosphate uridylyltransferase)
Source identifiers: ModelSEED rxn35667
MetaNetX MNXR181027
